# serine/threonine-protein kinase NIM1
KEGG ortholog K16310
Symbol: NIM1
EC: 2.7.11.1

[Functional classification]
  KEGG Orthology (KO) > Brite Hierarchies > Protein families: metabolism > Protein kinases
  Enzymes > 2. Transferases > 2.7  Transferring phosphorus-containing groups > 2.7.11  Protein-serine/threonine kinases > 2.7.11.1  non-specific serine/threonine protein kinase
  Protein kinases > Serine/threonine kinases: CAMK group > CAMKL family

[Genes in model organisms]
  Homo sapiens (human): NIM1K
  Mus musculus (house mouse): Nim1k
  Drosophila melanogaster (fruit fly): CG4629
  Caenorhabditis elegans (nematode): F49C5.4
  Rattus norvegicus (rat): Nim1k
  Danio rerio (zebrafish): nim1ka, 559131, nim1kb

[References]
  Jaleel M et al. Identification of the sucrose non-fermenting related kinase SNRK, as a novel LKB1 substrate. FEBS Lett 579:1417-23 (2005) doi:10.1016/j.febslet.2005.01.042
